(2E)-hexadecenedioyl-CoA (cpd40797) in ModelSEED biochemistry

formula C37H57N7O19P3S, charge -5; SMILES CC(C)(COP(=O)([O-])OP(=O)([O-])OC[C@H]1O[C@@H](n2cnc3c(N)ncnc32)[C@H](O)[C@@H]1OP(=O)([O-])[O-])[C@@H](O)C(=O)NCCC(=O)NCCSC(=O)/C=C/CCCCCCCCCCCCC(=O)[O-]; InChIKey SJBSPCRLRGPAHQ-OHCWBFRRSA-I

Synonyms: (2E)-hexadecenedioyl-coenzyme A(5-); 3'-phosphonatoadenosine 5'-{3-[(3R)-4-({3-[(2-{[(2E)-15-carboxylatopentadec-2-enoyl]sulfanyl}ethyl)amino]-3-oxopropyl}amino)-3-hydroxy-2,2-dimethyl-4-oxobutyl] diphosphate}; trans-2-C16:1-DCA-CoA(5-); trans-2-hexadecenedioyl-CoA(5-); trans-2-hexadecenedioyl-coenzyme A(5-)

ChEBI 77075

Formed in:
- O2 + 16-carboxy-hexadecanoyl-CoA => H2O2 + (2E)-hexadecenedioyl-CoA (rxn51138)
Consumed in:
- H2O + (2E)-hexadecenedioyl-CoA <=> (3R)-hydroxyhexadecanedioyl-CoA (rxn51133)
- H2O + (2E)-hexadecenedioyl-CoA <=> (3S)-hydroxyhexadecanedioyl-CoA (rxn51134)